HEXIM1 (hexamethylene bis-acetamide inducible 1)
Signalling relations curated in SPIKE. Organism: Homo sapiens.

- Interacts with: LARP7 [PMID 18483487]; MUC7 (Y2H) [PMID 16203048]; CCNT2 (IP) [PMID 12832472]; CDK9 [PMID 18483487]